# RUNX2 (RUNX family transcription factor 2) (part 1 of 2)

Organism: Homo sapiens
Source: CollecTRI2
Regulator class: DNA-binding transcription factor
Content: signed links from curated resources and from text mining of abstracts (ExTRI2); counts in brackets are statements of an increase or a decrease

Activated targets (225):
- ABCB1: ExTRI2, NTNU Curated (2 up, 0 down); PMID 20197312
- ACAN: ExTRI2, GEREDB, NTNU Curated (6 up, 0 down); PMID 18319563, 23625810, 30387127, 34700039, 16677612, 36261443
- ACHE: ExTRI2 (3 up, 0 down); PMID 28607150
- ACKR3: ExTRI2 (2 up, 0 down); PMID 31281490
- ADAMTS12: ExTRI2; PMID 26816250, 30903650
- ADAMTS5: ExTRI2 (6 up, 0 down); PMID 22422036, 21094261, 31160553, 19915594, 34434966, 17211519, 26816250, 36153352 and 1 more
- ADAMTS7: ExTRI2; PMID 26816250, 30903650
- AKT1: ExTRI2, GEREDB (5 up, 0 down); PMID 16679622, 15226309, 19509141, 30138923
- ALDH1A2: ExTRI2; PMID 33482080
- ALPL: ExTRI2, SIGNOR, NTNU Curated, Pavlidis2021 (8 up, 2 down); PMID 11331591, 17352650, 19259985, 23287548, 18287524, 15383550, 35770272, 29875795 and 6 more
- ALPP: ExTRI2 (20 up, 1 down); PMID 10469280, 19749165, 30415492, 23287548, 25246786, 21030007, 31599401, 25187572 and 14 more
- AMBN (ameloblastin): ExTRI2, NTNU Curated (6 up, 1 down); PMID 11451945, 25739055, 28574578, 27767053, 29941908
- AMTN: ExTRI2 (5 up, 0 down); PMID 29436627, 26715056
- ANGPT1: ExTRI2; PMID 18319563
- ANTXR1: ExTRI2; PMID 32244499
- APCDD1: ExTRI2; PMID 29437780
- AR: ExTRI2, TRRUST; PMID 24648349, 28050800
- ATF6: ExTRI2, NTNU Curated (6 up, 0 down); PMID 22102412, 26527399
- AXL: ExTRI2; PMID 27102439
- BAMBI: ExTRI2; PMID 16813524
- BAX: ExTRI2, NTNU Curated (9 up, 1 down); PMID 18223689, 29129496, 19894220, 22065775, 22544321
- BCL2: ExTRI2, GEREDB, NTNU Curated (10 up, 0 down); PMID 17517365, 23073173, 19746447, 26189652, 36510562, 23364519, 18223689, 14523023 and 1 more
- BCL2L11: ExTRI2 (2 up, 0 down); PMID 22825467
- BGLAP: ExTRI2, TFactS, SIGNOR, NTNU Curated (211 up, 18 down); PMID 17707335, 11331591, 9182762, 15456894, 19051235, 10440929, 11668178, 11882458 and 196 more
- BMP2: ExTRI2, SIGNOR, NTNU Curated (15 up, 0 down); PMID 15765505, 25677945, 22504529, 21030007, 28274194, 21931630, 24643957, 23150386 and 5 more
- BMPR1A: ExTRI2; PMID 37879510
- BRD2: ExTRI2 (2 up, 0 down); PMID 32550554, 34493364
- BRF1: ExTRI2 (2 up, 0 down); PMID 32198086
- BTF3P11: ExTRI2 (2 up, 1 down); PMID 24827498, 27509906, 24038414, 29787635
- C4A: ExTRI2 (2 up, 0 down); PMID 10521447
- CALCR: ExTRI2; PMID 27509906
- CAPN2: ExTRI2 (2 up, 0 down); PMID 36328501
- CCL2 (C-C motif chemokine ligand 2): ExTRI2 (2 up, 0 down); PMID 30746746
- CCND1: ExTRI2 (2 up, 0 down); PMID 30203400, 16083985
- CCR2: ExTRI2; PMID 24101375
- CCR5: ExTRI2; PMID 24101375
- CD2: ExTRI2; PMID 10597314
- CD44: ExTRI2 (2 up, 0 down); PMID 33071648, 32509221
- CD99 (CD99 molecule (Xg blood group)): ExTRI2; PMID 16421247, 15750689
- CDKN1B: ExTRI2, NTNU Curated (3 up, 0 down); PMID 22422618, 15583032
- CNR1: ExTRI2; PMID 21914493
- COL10A1: ExTRI2, TFactS, NTNU Curated (6 up, 1 down); PMID 19116917, 21887706, 25028519, 29356961, 28299652, 26923596, 17142326, 36232582
- COL1A1: ExTRI2, SIGNOR, NTNU Curated (17 up, 5 down); PMID 11331591, 24404380, 23159876, 11106645, 33896817, 34101902, 26208651, 19649655 and 15 more
- COL1A2: ExTRI2, SIGNOR, NTNU Curated (6 up, 0 down); PMID 11331591, 19649655, 11106645, 26208651, 35628587, 15864058, 18162513, 34787070
- COL2A1 (collagen type II alpha 1 chain): ExTRI2, SIGNOR, GEREDB (7 up, 0 down); PMID 11331591, 16029574, 30387127, 34700039, 36261443
- COMP: ExTRI2; PMID 18319563
- CRTC2: ExTRI2 (2 up, 0 down); PMID 32008052, 32509933
- CSF1: ExTRI2 (2 up, 1 down); PMID 33143523, 38068903, 24038414
- CSF2: ExTRI2, NTNU Curated; PMID 22032690, 22389001, 15123671, 22187159
- CSPG4: ExTRI2; PMID 27498042
- CXCR4: ExTRI2 (4 up, 1 down); PMID 27007162, 20206617, 27149837
- CYP11A1 (cytochrome P450 family 11 subfamily A member 1): ExTRI2, NTNU Curated (7 up, 0 down); PMID 19342447, 29167276, 34216642, 29626608
- CYP17A1: ExTRI2 (6 up, 0 down); PMID 29167276, 34216642
- CYP19A1: ExTRI2, GEREDB, NTNU Curated (5 up, 0 down); PMID 20231365, 26404249
- DDR2 (discoidin domain receptor tyrosine kinase 2): ExTRI2; PMID 20564243
- DKK1: ExTRI2 (2 up, 0 down); PMID 16813524, 29592898, 28130569, 18453541
- DLX5: ExTRI2 (3 up, 2 down); PMID 16415564, 34101902, 15765505, 30987410, 28794157, 18313048, 22547067, 35628587
- DMP1: ExTRI2, GEREDB, NTNU Curated (5 up, 5 down); PMID 12369786, 17950631, 17434448, 18162513, 32035618
- DUSP1 (dual specificity phosphatase 1): ExTRI2; PMID 21258786
- ECM1: ExTRI2; PMID 15226309
- EGFR: ExTRI2 (5 up, 0 down); PMID 27102439, 34618998, 36395739, 24038414
- EHHADH: ExTRI2; PMID 20498758
- ELANE: TRRUST, SIGNOR (3 up, 0 down); PMID 14594802
- ENPP1: ExTRI2, TFactS, SIGNOR, NTNU Curated (7 up, 0 down); PMID 20803545, 19049325, 30047979
- EPAS1: ExTRI2; PMID 22095691
- ERG: ExTRI2; PMID 28050800
- EXT1: ExTRI2, GEREDB, NTNU Curated (3 up, 0 down); PMID 19259985
- F11R: ExTRI2; PMID 33763807
- FABP6: ExTRI2; PMID 20197312
- FASN: ExTRI2; PMID 22187159
- FGF18: ExTRI2, NTNU Curated, Pavlidis2021 (6 up, 0 down); PMID 17158875, 17050674
- FGF3: ExTRI2, NTNU Curated (8 up, 0 down); PMID 15136142, 25158187, 25916343
- FGFR2: ExTRI2, GEREDB, NTNU Curated (11 up, 2 down); PMID 19259985, 15829502, 22972545, 30987410, 34101902, 19497954, 30202094, 30445456 and 5 more
- FGFR3: ExTRI2, GEREDB, NTNU Curated (6 up, 0 down); PMID 19259985, 30202094, 30987410, 34101902, 30445456, 34787070, 31896233
- FMOD: ExTRI2; PMID 25122769
- FN1: ExTRI2, NTNU Curated (9 up, 1 down); PMID 19649655, 33313404, 30987410, 36328501, 33200804, 11073979
- FOS (Fos proto-oncogene, AP-1 transcription factor subunit): ExTRI2; PMID 10671545
- FOSL1: ExTRI2, NTNU Curated (6 up, 0 down); PMID 23159633
- FOXO1: ExTRI2; PMID 25147082
- GADD45B: ExTRI2, TFactS (2 up, 0 down); PMID 16144844
- GALNS: ExTRI2; PMID 19259985
- GALNT3: ExTRI2; PMID 25107907
- GJA1: ExTRI2, NTNU Curated (3 up, 0 down); PMID 23376077, 35220127
- GLI1: ExTRI2, GEREDB (5 up, 0 down); PMID 18262513, 32569388, 16813524, 30445456, 31896233, 30987410, 15668330
- GPC1: ExTRI2, NTNU Curated (2 up, 0 down); PMID 19259985
- GPER1: ExTRI2, NTNU Curated (3 up, 1 down); PMID 18625716, 26345541
- GPR39: ExTRI2; PMID 31448639
- HAPLN1: ExTRI2, TFactS, NTNU Curated (2 up, 0 down); PMID 20339004
- HCK: ExTRI2; PMID 32290615
- HIC1: ExTRI2; PMID 33482080
- HIF1A: ExTRI2 (5 up, 0 down); PMID 33629290, 22351759, 27149112, 21793044
- HK2: ExTRI2 (2 up, 0 down); PMID 25808624
- HMGB1: ExTRI2 (2 up, 0 down); PMID 35093061
- HNF1A: ExTRI2; PMID 16813524
- HPSE: ExTRI2, GEREDB (2 up, 0 down); PMID 19259985, 35441354
- HSD3B1 (hydroxy-delta-5-steroid dehydrogenase, 3 beta- and steroid delta-isomerase 1): ExTRI2 (2 up, 0 down); PMID 34216642, 29626608
- IBSP: ExTRI2, HTRI, TRRUST, GEREDB, NTNU Curated, Pavlidis2021, DoRothEA_A (36 up, 10 down); PMID 17956871, 16000302, 23485603, 18459139, 20947160, 12750290, 19324883, 17352650 and 32 more
- IGF1 (insulin like growth factor 1): ExTRI2; PMID 24440782
- IGF1R: ExTRI2 (2 up, 0 down); PMID 27102439
- IGFBP5: ExTRI2; PMID 22252554
- IHH: ExTRI2, TRRUST, NTNU Curated (28 up, 1 down); PMID 21328448, 15107406, 29356961, 15786491, 31896233, 25105964, 18829534, 34101902 and 14 more
- IL11: ExTRI2, GEREDB (7 up, 0 down); PMID 14702386, 25808168, 22032690, 25634212
- IL23A: ExTRI2; PMID 28728847
- IL2RB: ExTRI2; PMID 35793229
- IL33R: ExTRI2; PMID 29263341
- IL7: ExTRI2; PMID 36861967
- IPO8: ExTRI2 (2 up, 0 down); PMID 27277970
- ITGA1: ExTRI2 (2 up, 0 down); PMID 37269830
- ITGAV: ExTRI2; PMID 37403784
- ITGBL1: ExTRI2 (2 up, 0 down); PMID 33413419, 26060017
- JUN: ExTRI2; PMID 11641401
- KAZALD1: ExTRI2; PMID 16813524
- KCNN4: ExTRI2; PMID 34313357
- KLF5: TFactS
- KLK3: ExTRI2, TRRUST, NTNU Curated (4 up, 0 down); PMID 16237704, 34216642
- KLK4: ExTRI2, NTNU Curated (6 up, 0 down); PMID 22243224, 34781073, 29941908
- KRT1: ExTRI2; PMID 18262513
- KRT14 (keratin 14): ExTRI2; PMID 18262513
- KRT18: ExTRI2; PMID 29416798, 26123167
- LAMB2 (laminin subunit beta 2): ExTRI2; PMID 22187159
- LAPTM5: ExTRI2, GOA (5 up, 0 down); PMID 31545469, 34658355, 36121636
- LDHA: ExTRI2; PMID 25808624
- LEF1: ExTRI2, NTNU Curated, Pavlidis2021 (5 up, 0 down); PMID 19650108, 20890621, 16813524
- LGALS3: ExTRI2, TRRUST, TFactS, NTNU Curated, DoRothEA_A (17 up, 2 down); PMID 19020999, 18438928, 12604608, 28390192, 36775116, 28264434, 15777650, 16309856 and 2 more
- LINC01614: ExTRI2; PMID 34795524
- LRP5 (LDL receptor related protein 5): ExTRI2, TRRUST, NTNU Curated (2 up, 0 down); PMID 21542013, 24337955, 28879758
- MAPK14: ExTRI2 (2 up, 0 down); PMID 35170378, 33204153
- MEPE: ExTRI2; PMID 19617624, 28300755
- MGAT5: ExTRI2 (2 up, 0 down); PMID 37256183
- MIR10A: ExTRI2 (2 up, 0 down); PMID 25266482
- MIR23A: ExTRI2 (8 up, 0 down); PMID 29743543, 33842584
- MIR381: ExTRI2; PMID 26184031
- MMP1: ExTRI2 (4 up, 0 down); PMID 36483054, 17876328, 28300755, 16549373
- MMP13: ExTRI2, TRRUST, TFactS, SIGNOR, NTNU Curated, DoRothEA_A (131 up, 3 down); PMID 15564063, 16144844, 19121369, 10330183, 10671545, 10891395, 11691923, 14982932 and 74 more
- MMP2: ExTRI2, TRRUST, SIGNOR (6 up, 0 down); PMID 22641097, 26660506, 26137089
- MMP20: ExTRI2 (2 up, 0 down); PMID 20665536
- MMP9: ExTRI2, GEREDB, NTNU Curated (17 up, 1 down); PMID 19915614, 16166639, 26660506, 27666365, 31331331, 22389001, 33545156, 29356961 and 7 more
- MNDA (myeloid cell nuclear differentiation antigen): ExTRI2 (2 up, 0 down); PMID 18636074
- MSX2: ExTRI2 (2 up, 1 down); PMID 16415564, 15175325, 15765505
- MTOR: ExTRI2 (2 up, 1 down); PMID 32509933, 24479521
- MYC: ExTRI2 (6 up, 1 down); PMID 26925584, 37491298, 26528706, 31462675, 30971697, 10597314
- NELL1: ExTRI2, TFactS, NTNU Curated (12 up, 0 down); PMID 17042739, 21931789, 36175952, 17197333, 28302495, 29137952, 20939017, 20959151 and 1 more
- NEU2: ExTRI2, NTNU Curated (2 up, 0 down); PMID 23068092
- NFATC2: ExTRI2, GEREDB, NTNU Curated (6 up, 0 down); PMID 17103021, 35426808
- NGF: ExTRI2; PMID 31253842
- NOBOX: ExTRI2, NTNU Curated (3 up, 0 down); PMID 16720721, 23675497, 8995235, 12580760, 28808306, 10514508, 19703605
- NPEPPS: ExTRI2; PMID 20082326
- ODAM: ExTRI2, GEREDB (4 up, 0 down); PMID 20665536, 26715056
- PANX3: ExTRI2; PMID 21915903
- PCSK1: ExTRI2 (3 up, 0 down); PMID 19147956, 20803545
- PDGFRB (platelet derived growth factor receptor beta): ExTRI2; PMID 27102439
- PDLIM3: ExTRI2; PMID 28462510, 37879510
- PECAM1: ExTRI2; PMID 35795995
- PHEX: ExTRI2; PMID 18162513, 11517178
- PIK3CB: ExTRI2; PMID 15226309
- PIP: ExTRI2, TRRUST, NTNU Curated (4 up, 0 down); PMID 21809344, 37759471, 25472539, 22389001, 24983969
- PRG4: ExTRI2; PMID 36261443
- PSTPIP2: ExTRI2; PMID 25701138
- PTCH1: ExTRI2, GEREDB (4 up, 0 down); PMID 18262513, 30445456, 31896233, 30987410, 15668330
- PTCH2: ExTRI2; PMID 15668330
- PTGDS: ExTRI2; PMID 20197312
- PTGS2: ExTRI2, TFactS, NTNU Curated (6 up, 3 down); PMID 16476583, 22713854, 16355502, 37159303, 21436263
- PTH1R: ExTRI2; PMID 34101902, 30445456, 35398294
- PTHLH (parathyroid hormone like hormone): ExTRI2, GEREDB (4 up, 0 down); PMID 18829534, 12952183, 28120940, 31984822, 24787381, 25634212
- PTTG1: ExTRI2, NTNU Curated (2 up, 0 down); PMID 15190888
- PTTG1IP: ExTRI2, NTNU Curated (3 up, 0 down); PMID 15190888
- PVT1: ExTRI2; PMID 29637007
- RBM5: ExTRI2; PMID 35110544
- RGCC (regulator of cell cycle): ExTRI2; PMID 20197312
- RGS2: ExTRI2, GEREDB (3 up, 2 down); PMID 18625716, 12746312, 11968023
- RICTOR: ExTRI2 (2 up, 1 down); PMID 32509933, 24479521
- RUNX2: SIGNOR, NTNU Curated (3 up, 1 down); PMID 11331591, 12112009, 10215629, 12890574
- RUNX3 (RUNX family transcription factor 3): ExTRI2 (2 up, 0 down); PMID 29263341, 29137952
- SDC1: ExTRI2, NTNU Curated (2 up, 0 down); PMID 19259985
- SDC2: ExTRI2, NTNU Curated (2 up, 0 down); PMID 19259985
- SDC3: ExTRI2, NTNU Curated (2 up, 0 down); PMID 19259985
- SDC4 (syndecan 4): ExTRI2, GEREDB (2 up, 0 down); PMID 19259985
- SDHC: ExTRI2 (2 up, 0 down); PMID 35426808
- SHH: ExTRI2, GEREDB (4 up, 0 down); PMID 18262513, 15136142, 15668330
- SHOX2: ExTRI2; PMID 22916278
- SIX2: ExTRI2; PMID 36999646
- SLC2A1: ExTRI2 (3 up, 0 down); PMID 25808624, 27461500, 26091038
- SMAD4: ExTRI2; PMID 19940863
- SMOC1: ExTRI2; PMID 34667264
- SMOC2: ExTRI2; PMID 34667264
- SMPD3: ExTRI2, GEREDB, NTNU Curated (5 up, 0 down); PMID 19250608, 24505141
- SMURF1: ExTRI2, NTNU Curated (14 up, 2 down); PMID 23042144, 24631292, 25260729, 16373342
- SNAI1: ExTRI2 (5 up, 0 down); PMID 21885439, 31109257, 24648349
- SNAI2: ExTRI2, TRRUST, SIGNOR (11 up, 0 down); PMID 22641097, 27554677, 22151997, 24648349, 21743868
- SNAI3: ExTRI2, TRRUST, SIGNOR (4 up, 0 down); PMID 22641097
- SOST (sclerostin): ExTRI2, NTNU Curated (8 up, 4 down); PMID 14739291, 34493364, 32550554, 27154028, 23956082, 22032690, 30257098, 16081646
- SOX5: ExTRI2 (2 up, 0 down); PMID 20181744
- SOX6: ExTRI2 (2 up, 0 down); PMID 20181744
- SOX9: ExTRI2, GEREDB (4 up, 2 down); PMID 19341622, 16029574, 22223437, 15703179, 28507152, 27671804, 18624832, 20196777
- SP7: ExTRI2, TRRUST, TFactS, SIGNOR, NTNU Curated (49 up, 6 down); PMID 18331818, 16574347, 21328448, 22396760, 16000303, 20149905, 18703512, 11792318 and 53 more
- SPARC: ExTRI2; PMID 35441354, 17876328, 29618597
- SPDEF: ExTRI2; PMID 27825108
- SPP1 (secreted phosphoprotein 1): ExTRI2, TFactS, SIGNOR, GEREDB, NTNU Curated (74 up, 4 down); PMID 16195230, 16670084, 11331591, 19259985, 20713445, 19915614, 14506237, 19649655 and 68 more
- ST3GAL5: ExTRI2; PMID 26729095
- STAR (steroidogenic acute regulatory protein): ExTRI2; PMID 29626608
- STK32A: ExTRI2; PMID 32571328
- TCF7: ExTRI2, Pavlidis2021 (7 up, 0 down); PMID 20890621, 34101902, 30445456, 21328448
- TCF7L2: ExTRI2; PMID 20890621
- TG (thyroglobulin): ExTRI2, NTNU Curated (4 up, 0 down); PMID 20375239, 21945616
- TGFBR1: ExTRI2, NTNU Curated (6 up, 0 down); PMID 16806744, 20093419, 9478931, 36791912, 36611957
- THBS1: ExTRI2, NTNU Curated (2 up, 0 down); PMID 23846726, 37888648
- TIMP1: ExTRI2, NTNU Curated (2 up, 0 down); PMID 15051730
- TJP1: ExTRI2; PMID 29416798
- TMPRSS2: ExTRI2; PMID 28050800
- TNFSF11: ExTRI2, TFactS, SIGNOR, CytReg, NTNU Curated (39 up, 18 down); PMID 17967138, 21454810, 11331591, 16914731, 16598781, 18814144, 17053039, 11882458 and 33 more
- TUBA1B: ExTRI2; PMID 35884497
- TWIST1: ExTRI2, TRRUST, SIGNOR (5 up, 1 down); PMID 22641097, 31109257, 33482080
- UCMA: ExTRI2 (4 up, 0 down); PMID 25865393, 30791984
- UPP1: ExTRI2 (3 up, 0 down); PMID 34050318
- VCAN: ExTRI2, NTNU Curated (2 up, 0 down); PMID 19259985
